# RBPMS
Type: protein
Organism: Homo sapiens
Identifier: Q93062
Protein name: RNA-binding protein with multiple splicing

Curated causal relations that act on it:
NUP98-HOXA9 (fusion protein) increases the expression of RBPMS by transcriptional regulation (indirect).
  Evidence (PMID 17442773; Homo sapiens): Over 102 cytoplasmic mRNAs were significantly altered in K562 myeloid leukemic cells transduced with NUP98‐HOXA9, 92 being increased and only 10 decreased. The gene for the RNA‐binding protein with multiple splicing (RBPMS) was upregulated in NUP98‐HOXA9–transduced cord blood CD34+ cells and also in the transcriptosomes of normal CD34+ and CD133+ cells.